Agtr1b
Organism: Mus musculus
Protein name: Type-1 angiotensin II receptor B

Ligands in cell-cell communication lists:
- Agt (Angiotensinogen): listed by Baccin 2020, CellChatDB v2, CellTalkDB; AGT signalling; secreted signaling; KEGG: mmu04080; secreted ligand; curators' verdict: not expressed; PMID 8993843, 10993080, 15930094, 21464395, 10193788, 12006574
- Hras (GTPase HRas): listed by Baccin 2020, OmniPath ligrecextra; membrane ligand; curators' verdict: not expressed; PMID 8753867
- Q3UTR7: listed by OmniPath ligrecextra; stimulation; PMID 10193788, 15930094, 12006574, 16189514, 21464395, 9797979, 10993080, 17346243, 16597412
- Uba52 (Ubiquitin-ribosomal protein eL40 fusion protein): listed by OmniPath ligrecextra